ACKR3-ADRA1D complex
Homo sapiens, CORUM

Functions: G protein-coupled receptor signaling pathway; adrenergic receptor signaling pathway
Cell line: human vascular smooth muscle cells
Purification: coimmunoprecipitation
Reference: PMID 28862946

Subunits (2):
- ACKR3 (atypical chemokine receptor 3): Atypical chemokine receptor 3
- ADRA1D (adrenoceptor alpha 1D): Alpha-1D adrenergic receptor
